docosanoyl-ACP (cpd16909) in ModelSEED biochemistry

formula C33H63N2O8PRS, charge -1, mass 679.0

Formed in:
- NADH + NADPH + 2 H+ + Malonyl-acyl-carrierprotein- + eicosanoyl-ACP <=> H2O + NAD + NADP + CO2 + ACP + docosanoyl-ACP (rxn13451)
Consumed in:
- NADPH + H+ + Malonyl-acyl-carrierprotein- + docosanoyl-ACP <=> H2O + NADP + CO2 + ACP + cis-21-tetracosanoyl-ACP (rxn13432)